TRNA-queuosine biosynthesis in Shewanella denitrificans (strain OS217 / ATCC BAA-1090 / DSM 15013)

Class: tRNA modification

Member: S-adenosylmethionine:tRNA ribosyltransferase-isomerase, gene queA (Sden_1400), UniProt Q12PE0, EC 2.4.99.17
  7-aminomethyl-7-carbaguanosine(34) in tRNA + S-adenosyl-L-methionine = epoxyqueuosine(34) in tRNA + adenine + L-methionine + 2 H(+) [RHEA:32155]
  Location: Cytoplasm
  Evidence for the pathway: by sequence model
Member: NADPH-dependent 7-cyano-7-deazaguanine reductase, gene queF (Sden_1513), UniProt Q12P28, EC 1.7.1.13
  7-aminomethyl-7-carbaguanine + 2 NADP(+) = 7-cyano-7-carbaguanine + 2 NADPH + 3 H(+) [RHEA:13409]
  Location: Cytoplasm
  Function: Catalyzes the NADPH-dependent reduction of 7-cyano-7-deazaguanine (preQ0) to 7-aminomethyl-7-deazaguanine (preQ1).
  Evidence for the pathway: by sequence model
Member: Queuine tRNA-ribosyltransferase, gene tgt (Sden_1401), UniProt Q12PD9, EC 2.4.2.29
  7-aminomethyl-7-carbaguanine + guanosine(34) in tRNA = 7-aminomethyl-7-carbaguanosine(34) in tRNA + guanine [RHEA:24104]
  Cofactors: Zn(2+)
  Evidence for the pathway: by sequence model
